Pathway: UDP-N-acetyl-alpha-D-glucosamine biosynthesis
Organism: Bordetella petrii (strain ATCC BAA-461 / DSM 12804 / CCUG 43448 / CIP 107267 / Se-1111R)

Class: Nucleotide-sugar biosynthesis

Sub-pathway: N-acetyl-alpha-D-glucosamine 1-phosphate from alpha-D-glucosamine 6-phosphate (route II)
Step 2 of 2: Bifunctional protein GlmU, gene glmU (Bpet0181), UniProt A9HWM1, EC 2.7.7.23, 2.3.1.157
  alpha-D-glucosamine 1-phosphate + acetyl-CoA = N-acetyl-alpha-D-glucosamine 1-phosphate + CoA + H(+) [RHEA:13725]
  N-acetyl-alpha-D-glucosamine 1-phosphate + UTP + H(+) = UDP-N-acetyl-alpha-D-glucosamine + diphosphate [RHEA:13509]
  Cofactors: Mg(2+)
  Location: Cytoplasm
  Evidence for the pathway: by sequence model

Sub-pathway: UDP-N-acetyl-alpha-D-glucosamine from N-acetyl-alpha-D-glucosamine 1-phosphate
Step 1 of 1: Bifunctional protein GlmU, gene glmU (Bpet0181), UniProt A9HWM1, EC 2.7.7.23, 2.3.1.157
  alpha-D-glucosamine 1-phosphate + acetyl-CoA = N-acetyl-alpha-D-glucosamine 1-phosphate + CoA + H(+) [RHEA:13725]
  N-acetyl-alpha-D-glucosamine 1-phosphate + UTP + H(+) = UDP-N-acetyl-alpha-D-glucosamine + diphosphate [RHEA:13509]
  Cofactors: Mg(2+)
  Location: Cytoplasm
  Function: Catalyzes the last two sequential reactions in the de novo biosynthetic pathway for UDP-N-acetylglucosamine (UDP-GlcNAc). The C-terminal domain catalyzes the transfer of acetyl group from acetyl coenzyme A to glucosamine-1-phosphate (GlcN-1-P) to produce N-acetylglucosamine-1-phosphate (GlcNAc-1-P), which is converted into UDP-GlcNAc by the transfer of uridine 5-monophosphate (from uridine 5-triphosphate), a reaction catalyzed by the N-terminal domain.
  Evidence for the pathway: by sequence model
